Regulated entity: SCN1A
Type: protein
Organism: Homo sapiens
Identifier: P35498
Protein name: Sodium channel protein type 1 subunit alpha

Curated causal relations that act on it:
1. TNF (Tumor necrosis factor) up-regulates the activity of SCN1A (indirect).
  Evidence (PMID 26112872; Mus musculus, cerebral cortical neuron): TNF-α increases Na(+) currents by accelerating the channel activation as well as increasing the expression of VGSCs in a mechanism dependent upon NF-κB and p38 MAPK signal pathways in CNS neurons. TNF-α increased Na(+) currents by accelerating the activation of VGSCs. The threshold for action potential (AP) was decreased and firing rate were increased. VGSCs were up-regulated at both the mRNA and protein levels.
2. TNF (Tumor necrosis factor) increases the expression of SCN1A by transcriptional regulation (indirect).
  Evidence (PMID 26112872; Mus musculus, cerebral cortical neuron): TNF-α increases Na(+) currents by accelerating the channel activation as well as increasing the expression of VGSCs in a mechanism dependent upon NF-κB and p38 MAPK signal pathways in CNS neurons. TNF-α increased Na(+) currents by accelerating the activation of VGSCs. The threshold for action potential (AP) was decreased and firing rate were increased. VGSCs were up-regulated at both the mRNA and protein levels.
3. FGF11 (Fibroblast growth factor 11) down-regulates the activity of SCN1A by binding.
  Evidence (PMID 20679355; Homo sapiens, neuron): Sodium channel fast inactivation is modulated by alpha subunit interaction with a family of cytoplasmic proteins termed fibroblast growth factor homologous factors (FHFs). In this paper, we report that all A-type FHFs exert rapid onset long-term inactivation on Nav1.6 and other sodium channels.
4. FGF12 (Fibroblast growth factor 12) down-regulates the activity of SCN1A by binding.
  Evidence (PMID 20679355; Homo sapiens): Sodium channel fast inactivation is modulated by alpha subunit interaction with a family of cytoplasmic proteins termed fibroblast growth factor homologous factors (FHFs). In this paper, we report that all A-type FHFs exert rapid onset long-term inactivation on Nav1.6 and other sodium channels.
5. FGF13 (Fibroblast growth factor 13) down-regulates the activity of SCN1A by binding.
  Evidence (PMID 20679355; Homo sapiens, neuron): Sodium channel fast inactivation is modulated by alpha subunit interaction with a family of cytoplasmic proteins termed fibroblast growth factor homologous factors (FHFs). In this paper, we report that all A-type FHFs exert rapid onset long-term inactivation on Nav1.6 and other sodium channels.
6. FGF14 (Fibroblast growth factor 14) down-regulates the activity of SCN1A by binding.
  Evidence (PMID 20679355; Homo sapiens, neuron): Sodium channel fast inactivation is modulated by alpha subunit interaction with a family of cytoplasmic proteins termed fibroblast growth factor homologous factors (FHFs). In this paper, we report that all A-type FHFs exert rapid onset long-term inactivation on Nav1.6 and other sodium channels.
7. ESR1 (Estrogen receptor) represses the expression of SCN1A by transcriptional regulation (indirect).
  Evidence (PMID 22169964; Mus musculus, neuron, spinal ganglion): 17β-Estradiol regulates the gene expression of voltage-gated sodium channels. . In this study, we investigate the mRNA expressions of Nav channel subtypes mediated differentially by the ERs in the DRGs of wild-type (WT) and estrogen receptor knockout (αERKO and βERKO) mice. In the present study, by means of quantitative real-time PCR, we found that the expressions of Nav1.1, Nav1.7, Nav1.8, and Nav1.9 subtypes were elevated in αERKO and βERKO mice
8. ESR2 (Estrogen receptor beta) represses the expression of SCN1A by transcriptional regulation (indirect).
  Evidence (PMID 22169964; Mus musculus, neuron, spinal ganglion): 17β-Estradiol regulates the gene expression of voltage-gated sodium channels. . In this study, we investigate the mRNA expressions of Nav channel subtypes mediated differentially by the ERs in the DRGs of wild-type (WT) and estrogen receptor knockout (αERKO and βERKO) mice. In the present study, by means of quantitative real-time PCR, we found that the expressions of Nav1.1, Nav1.7, Nav1.8, and Nav1.9 subtypes were elevated in αERKO and βERKO mice
9. IL10 (Interleukin-10) represses the expression of SCN1A by transcriptional regulation (indirect).
  Evidence (PMID 23357618; Rattus norvegicus): Interleukin-10 down-regulates voltage gated sodium channels in rat dorsal root ganglion neurons. Consistent with the electrophysiological results, real-time PCR and western blot revealed that IL-10 (200 pg/ml) down-regulated VGSCs in both mRNA and protein levels and reversed the up-regulation of VGSCs by TNF-α.
10. NEDD4L (E3 ubiquitin-protein ligase NEDD4-like) destabilizes SCN1A by ubiquitination.
  Evidence (PMID 23778145; Mus musculus, neuron): The control of Nav density at the cell membrane is crucial to ensuring normal neuronal excitability. Navs are subject to posttranslational modifications that may influence their cell membrane availability. Ubiquitylation is a key process that orchestrates the internalization and subsequent degradation or recycling of Navs. This is accomplished by ubiquitin protein ligases, such as NEDD4-2 (neuronal precursor cell expressed developmentally downregulated-4 type 2).